Sex-Steroid Signaling in Lung Diseases and Inflammation
Sex-Steroid Signaling in Lung Diseases and Inflammation. Nilesh Sudhakar Ambhore, et al. Adv Exp Med Biol. ;1303:243-273. PMC8212875, F1

Sex-steroid hormone biosynthesis from cholesterol. In steroidogenesis pathway cholesterol converts to pregnenolone which further cleaved via two different pathways and leads to the production of testosterone and subsequent estrogen. P450scc, P450 side chain cleavage; CYP11A1, cytochrome P-450, family 11, subfamily A, polypeptide 1 gene; 3β-HSD, 3β-hydroxysteroid dehydrogenase; CYP17A1, cytochrome P-450, family 17, subfamily A, polypeptide 1 gene; 17β-HSD, 17β-hydroxysteroid dehydrogenase; CYP19A1, cytochrome P-450, family 19, subfamily A, polypeptide 1 gene.

Candidate Homo sapiens genes, from OCR of the figure and alias matching: CYP17A1, CYP11A1, CYP19A1, CGA, LHB, GNRH1, GNRH2, BRD2, FSHB, PPIG, CYP20A1, CYP21A2, CYP24A1, CYP39A1, TBXAS1, CYP46A1, CYP51A1, CYP1A1, CYP1A2, CYP1B1, CYP11B1, CYP11B2, CYP2A13, CYP2A6, CYP2A7, CYP2B6, CYP2C18, CYP2C19, CYP2C8, CYP2C9, CYP2D6, CYP2D7, CYP2E1, CYP2F1, CYP2J2, CYP2R1, CYP2S1, CYP2U1, CYP2W1, CYP26A1, CYP26B1, CYP26C1, CYP27A1, CYP27B1, CYP27C1, CYP3A4, CYP3A43, CYP3A5, CYP3A7, CYP4A11, CYP4A22, CYP4B1, CYP4F11, CYP4F12, CYP4F2, CYP4F22, CYP4F3, CYP4F8, CYP4V2, CYP4X1, CYP4Z1, CYP7A1, CYP7B1, CYP8B1, PTGIS, HSD3B1
